Organism: Homo sapiens
Source: UniProt family, family

Members (4):
- CAVIN1, CAVIN2, CAVIN3, CAVIN4

Category: CAVIN